MNXR124008: reaction in the MetaNetX namespace

Reaction: a partially deacetylated poly-beta-1,6-N-acetyl-D-glucosamine (MNXM732299) [side 1] = a partially deacetylated poly-beta-1,6-N-acetyl-D-glucosamine (MNXM732299) [side 2]
Mass and charge balanced. Transport between compartments.

The same reaction in each source database:
- MetaCyc TRANS-RXN0-275: a partially deacetylated poly-beta-1,6-N-acetyl-D-glucosamine [inside] => a partially deacetylated poly-beta-1,6-N-acetyl-D-glucosamine [outside]
